Equation: N-acetyl-D-muramate 6-phosphate + H2O = N-acetyl-D-muramate + phosphate
Left side:
- N-acetyl-D-muramate 6-phosphate [N-acetylmuramate 6-phosphate]: CHEBI:58722; formula C11H17NO11P, charge -3; SMILES CC(=O)N[C@H]1C(O)O[C@H](COP(=O)([O-])[O-])[C@@H](O)[C@@H]1O[C@H](C)C(=O)[O-]
- H2O [water]: CHEBI:15377; formula H2O, charge 0; SMILES O
Right side:
- N-acetyl-D-muramate [2-acetamido-3-O-[(1R)-1-carboxylatoethyl]-2-deoxy-D-glucopyranose]: CHEBI:28881; formula C11H18NO8, charge -1; SMILES CC(=O)N[C@H]1C(O)O[C@H](CO)[C@@H](O)[C@@H]1O[C@H](C)C(=O)[O-]
- phosphate [hydrogenphosphate]: CHEBI:43474; formula HO4P, charge -2; SMILES O=P([O-])([O-])O
Reaction SMILES (left to right): CC(=O)N[C@H]1C(O)O[C@H](COP(=O)([O-])[O-])[C@@H](O)[C@@H]1O[C@H](C)C(=O)[O-].[H]O[H]>>CC(=O)N[C@H]1C(O)O[C@H](CO)[C@@H](O)[C@@H]1O[C@H](C)C(=O)[O-].O=P([O-])([O-])O
Status: approved, chemically balanced.

Enzymes curated in Swiss-Prot (2 proteins, 2 organisms):
- Pseudomonas putida (strain ATCC 47054 / DSM 6125 / CFBP 8728 / NCIMB 11950 / KT2440): mupP (Q88M11; experimental; PMID:28351914)
- Pseudomonas aeruginosa (strain ATCC 15692 / DSM 22644 / CIP 104116 / JCM 14847 / LMG 12228 / 1C / PRS 101 / PAO1): mupP (Q9HZ62; by similarity)

Literature: PMID:28351914

Enzyme classification: EC 3.1.3.105, N-acetyl-D-muramate 6-phosphate phosphatase
Cross-references: MetaCyc RXN-18659; KEGG R11785
Rhea entry RHEA:53728.
